Organism: Homo sapiens
Type: transporter
Location: Membrane; Multi-pass membrane protein
General function: Involved in transport
Specific function: Electrically silent transporter system. Mediates sodium and chloride reabsorption. Plays a vital role in the regulation of ionic balance and cell volume
Domains: AA_permease (PF00324), AA_permease_N (PF08403)

Associated metabolites:
Chloride ion; Sodium; Bumetanide (PMID 10567922, 10831596, 11292635, 11443057, 11698253); Quinethazone (PMID 20528637, 19474192, 12538756, 19636250)

Gene Ontology:
Component: integral to membrane; intrinsic to membrane; membrane part; membrane; cell part
Function: cation:chloride symporter activity; anion:cation symporter activity; anion transmembrane transporter activity; ion transmembrane transporter activity; substrate-specific transmembrane transporter activity; transmembrane transporter activity; transporter activity
Process: transport; establishment of localization; ion transport; cation transport; anion transport; inorganic anion transport; transmembrane transport; monovalent inorganic cation transport; sodium ion transport; chloride transport

References:
PMID 18669648, PMID 17525332, PMID 18220336, PMID 7629105, PMID 11700976

Protein: Solute carrier family 12 member 2 (gene SLC12A2, UniProt P55011, HMDBP02878, locus 5q23.3); also called Basolateral Na-K-Cl symporter, Bumetanide-sensitive sodium-(potassium)-chloride cotransporter 1